Metastatic Castration-Resistant Prostate Cancer: Insights on Current Therapy and Promising Experimental Drugs
Metastatic Castration-Resistant Prostate Cancer: Insights on Current Therapy and Promising Experimental Drugs. Simone Ferretti, et al. Res Rep Urol. 2023;15:243-259. PMC10312338, F3

Ipatasertib mechanism of action. PI3K /AKT signaling pathway. Several types of cancers are characterized by dysregulation of the PI3K (phosphatidylinositol 3-kinase)/AKT (or PKB, protein kinase B) signaling pathway, which is involved in the regulation of multiple cellular processes, including metabolism, cell-cycle control, survival, proliferation, motility and differentiation. The PI3K/AKT pathway starts from stimulation of Receptor Tyrosine Kinase (RTK). When signaling molecules bind to the RTK extracellular ligand binding domain (1), two RTK monomers get close and form a cross-linked dimer (2). Cross-linking activates the intracellular tyrosine kinase domains (TKDs) and each RTK monomer phosphorylates multiple tyrosines on the other RTK monomer (3). These phosphotyrosine residues serve as recruitment sites for several downstream signaling proteins, which lead to PI3K phosphorylation and activation (4). PI3K mediates the conversion of PIP2 into PIP3 (5), which, together with activating kinases, leads to the phosphorylation and activation (6) of AKT. AKT is the central node of the pathway and its downstream signaling controls many key cellular activities (7). The PI3K/AKT pathway is tightly regulated by the tumor suppressor PTEN (8), through its ability to dephosphorylate and inhibit PIP3. In many cancers are present alterations in the genes that encode key proteins of the pathway (including PTEN, PI3K and AKT), leading to hyperactivation of AKT signaling. This hyperactivation promotes uncontrolled cell growth. Ipatasertib can inhibit AKT by binding to the ATP-binding pocket (9), leading to inhibition of downstream signaling. Thus, ipatasertib reduces cell growth and proliferation.
